# HigBA regulon

Organism: Escherichia coli K-12 MG1655
Source: RegulonDB 14.5
Regulator type: transcription factor
Targets: 2 genes (0 activated, 2 repressed, 0 both)
Site symmetry: inverted-repeat
Sequences: binding site in capitals, flanks in lower case

The crystal structure of the toxin-antitoxin (TA) HigBA complex has been resolved to 2.7 Å resolution. It displays a hetero-tetramer (HigBA)2 form comprised by two HigB and two HigA subunits HigA and HigBA autoregulate differentially in vivo. Helix-turn-helix (HTH) folds of (HigBA)2 are responsible for their recognition of operator DNA.

Regulated transcription units and genes:
- higBA (promoter higBp, sigma70): higB, ribosome-dependent mRNA interferase toxin HigB; higA, antitoxin/DNA-binding transcriptional repressor HigA
    repressor, site cagataaattCATCCGTTGCCAATCTGGCAACGGATGttatcatatt at -27.0 from the transcription start; strong evidence (inferred by a human based on computational evidence; binding of purified proteins). PMID 27601326
    repressor, site tgttatcataTTGCCAATTTGTCAACGGAcgtgatgaag at 5.0 from the transcription start; strong evidence (inferred by a human based on computational evidence; binding of purified proteins). PMID 27601326

Encoded by: higA, higB
Also called: HigBA; HigB-HigA
Active forms: HigBA
